Organism: Neisseria meningitidis serogroup A / serotype 4A (strain DSM 15465 / Z2491)

Sub-pathway: 5-phospho-alpha-D-ribose 1-diphosphate from D-ribose 5-phosphate (route I)
Step 1 of 1: Ribose-phosphate pyrophosphokinase, gene prs (NMA1093), UniProt P65234, EC 2.7.6.1
  D-ribose 5-phosphate + ATP = 5-phospho-alpha-D-ribose 1-diphosphate + AMP + H(+) [RHEA:15609]
  Cofactors: Mg(2+)
  Location: Cytoplasm
  Evidence for the pathway: by sequence model

Pathway: 5-phospho-alpha-D-ribose 1-diphosphate biosynthesis (metabolic intermediate biosynthesis) in Neisseria meningitidis serogroup A / serotype 4A (strain DSM 15465 / Z2491).
